Carnitine Palmitoyl Transferase Deficiency II
Source: PathBank, through Pathway Commons. Organism: Homo sapiens.
Genes (17): ACAA2, ACADL, ACADM, ACADS, ACADSB, ACADVL, ACAT1, ACAT2, ACSL1, CPT1A, CPT2, ECHS1, GCDH, HADH, HADHA, HADHB, HSD17B10
Small molecules (39): (E)-hexadec-2-enoyl-CoA(4-); (R)-3-hydroxybutanoyl-CoA; (R)-carnitine; (S)-3-hydroxydecanoyl-CoA; (S)-3-hydroxyhexanoyl-CoA; (S)-3-hydroxylauroyl-CoA; (S)-3-hydroxyoctanoyl-CoA; (S)-3-hydroxypalmitoyl-CoA; (S)-3-hydroxytetradecanoyl-CoA; 3-oxodecanoyl-CoA; 3-oxohexanoyl-CoA; 3-oxolauroyl-CoA; 3-oxooctanoyl-CoA; 3-oxopalmitoyl-CoA; 3-oxotetradecanoyl-CoA; Coenzyme A; NAD(+); NADH; O-palmitoyl-L-carnitine; acetoacetyl-CoA; acetyl-CoA; adenosine 5'-monophosphate; butyryl-CoA(4-); crotonoyl-CoA; decanoyl-CoA; flavoprotein; glutaryl-CoA; hexadecanoic acid; hexanoyl-CoA; hydron; lauroyl-CoA; myristoyl-CoA; octanoyl-CoA; palmitoyl-CoA; trans-dec-2-enoyl-CoA; trans-hex-2-enoyl-CoA; trans-oct-2-enoyl-CoA; trans-tetradec-2-enoyl-CoA; water
These relations were computed from reaction records, so a cited paper may support only one of the underlying steps.

Network:
- ACAA2 catalyses a step that precedes the step catalysed by ACADL [PMID 1047780, 4721607, 7775433, 7923814, 8241273, 8973539 and 7 more]; ACADM [PMID 1047780, 1730577, 1912723, 2565344, 3035565, 7318031 and 23 more]; ACADSB [PMID 1047780, 2565344, 3035565, 7698750, 7923814, 8276399 and 12 more]; ACADS [PMID 2565344, 3035565, 7649996, 7698750, 7775433, 7923814 and 15 more]; ACADVL [PMID 7649996, 7775433, 7923814, 9469587, 9568246, 9819701 and 8 more]; ACAT1 [PMID 676035, 3709573, 4721607, 7649996, 7775433, 7923814 and 14 more]; ACAT2 [PMID 15733928, 18371312]; CPT1A; CPT2 [PMID 1528846, 1988962, 4721607, 7649996, 7711730, 7775433 and 14 more]; HADHA [PMID 1550553, 4721607, 8241273]; HADHB [PMID 1550553, 3597357, 4062874, 4721607, 7649996, 7775433 and 18 more]; HADH, HSD17B10 [PMID 7567999, 7649996, 7775433, 7846063, 7923814, 7946524 and 13 more].
- ACADL catalyses a step that precedes the step catalysed by ACAA2 [PMID 1047780, 4721607, 7775433, 7923814, 8241273, 8973539 and 9 more]; ACADM [PMID 1047780, 1730577, 1912723, 2565344, 3035565, 7318031 and 15 more]; ACADSB [PMID 1047780, 2565344, 3035565, 7698750, 8276399, 8973539 and 9 more]; ACADS [PMID 1047780, 2565344, 3035565, 7698750, 8276399, 8973539 and 10 more]; ACADVL [PMID 1047780, 8973539, 9469587, 9510849, 9819701, 10407780 and 7 more]; ACAT1 [PMID 20167786, 34289383]; ECHS1 [PMID 1047780, 1540149, 1730577, 1912723, 7318031, 7775433 and 13 more]; GCDH [PMID 1047780, 8973539, 9469587, 9819701, 10407780, 11135616 and 1 more]; HADHA [PMID 1540149, 1550553, 13295225]; HADHB [PMID 1047780, 1540149, 1550553, 7775433, 7923814, 8973539 and 10 more].
- ACADM catalyses a step that precedes the step catalysed by ACAA2 [PMID 1047780, 2565344, 3035565, 3597357, 4062874, 7649996 and 16 more]; ACADL [PMID 1047780, 8973539, 9469587, 9819701, 10407780, 11135616 and 1 more]; ACADSB [PMID 1047780, 2565344, 3035565, 7698750, 8276399, 8973539 and 10 more]; ACADS [PMID 1047780, 2565344, 3035565, 7698750, 8276399, 8973539 and 9 more]; ACADVL [PMID 1047780, 2565344, 3035565, 8973539, 9469587, 9510849 and 8 more]; ACAT1 [PMID 676035, 2565344, 3035565, 9819701, 20195903, 20490924]; ECHS1 [PMID 1047780, 2565344, 3035565, 3597357, 7558027, 7698750 and 19 more]; GCDH [PMID 1047780, 8973539, 9469587, 9819701, 10407780, 11135616]; HADHA; HADHB [PMID 1047780, 2565344, 3035565, 3597357, 4062874, 7558027 and 25 more].
- ACADS catalyses a step that precedes the step catalysed by ACAA2 [PMID 2565344, 3035565, 3597357, 4062874, 7649996, 7775433 and 13 more]; ACADL, GCDH; ACADM [PMID 2565344, 3035565, 7698750, 8276399, 12359132, 12359260 and 3 more]; ACADSB [PMID 2565344, 3035565, 7698750, 8276399, 12359132, 12359260 and 1 more]; ACADVL [PMID 2565344, 3035565, 9510849, 11751554, 20195903, 20490924]; ACAT1 [PMID 676035, 2565344, 3035565, 20195903, 20490924]; ECHS1 [PMID 2565344, 3035565, 3597357, 7558027, 7698750, 8276399 and 9 more].
- ACADSB catalyses a step that precedes the step catalysed by ACAA2 [PMID 1047780, 7923814, 8973539, 9469587, 9568246, 9819701 and 5 more]; ACADL [PMID 1047780, 8973539, 9469587, 9819701, 10407780, 11135616 and 1 more]; ACADM [PMID 1047780, 1730577, 1912723, 2565344, 3035565, 7318031 and 14 more]; ACADS [PMID 1047780, 2565344, 3035565, 7698750, 8276399, 8973539 and 9 more]; ACADVL [PMID 1047780, 8973539, 9469587, 9510849, 9819701, 10407780 and 6 more]; ACAT1; ECHS1 [PMID 1047780, 1730577, 1912723, 1988037, 2112956, 2565344 and 21 more]; GCDH [PMID 1047780, 8973539, 9469587, 9819701, 10407780, 11135616].
- ACADVL catalyses a step that precedes the step catalysed by ACADL, ACADSB; ACADM [PMID 1730577, 2565344, 20195903, 20490924]; ACADS [PMID 2565344, 20195903, 20490924]; ECHS1 [PMID 1730577, 20195903, 20490924]; HADHA [PMID 1540149, 1550553, 13295225]; HADHB [PMID 1540149, 1550553, 7649996, 7775433, 7923814, 9469587 and 11 more].
- ACAT1 catalyses a step that precedes the step catalysed by ACAA2 [PMID 676035, 3597357, 3709573, 4062874, 4721607, 7649996 and 17 more]; ACADSB [PMID 676035, 2565344, 3035565, 7698750, 8276399, 12359132 and 2 more]; ACAT2 [PMID 5725512, 15733928, 17371050]; ACSL1 [PMID 676035, 8584017, 9784915, 10479480, 10548543, 10675551 and 2 more]; CPT2 [PMID 676035, 1528846, 1988962, 7711730, 11274214, 17371050 and 2 more]; HADHA [PMID 1550553, 20167786, 34289383]; HADHB [PMID 676035, 1550553, 3597357, 4062874, 7639525, 7649996 and 19 more]; HADH [PMID 676035, 17143551, 17143552, 20195903, 20490924]; HSD17B10 [PMID 676035, 12872843, 17143551, 17143552].
- ACAT2 catalyses a step that precedes the step catalysed by ACAA2 [PMID 15733928, 18371312]; ACADSB, HADHA; ACAT1 [PMID 5725512, 15733928, 17371050]; ACSL1 [PMID 1531127, 7911016, 8584017, 9380443, 9784915, 10479480 and 10 more]; CPT2 [PMID 44, 1528846, 3955080, 7551818, 7977144, 8214594 and 30 more]; HADHB [PMID 7639525, 15733928].
- ACSL1 catalyses a step that precedes the step catalysed by CPT1A [PMID 44, 1531127, 1988962, 3955080, 7551818, 7977144 and 41 more]; CPT2 [PMID 44, 1528846, 1531127, 1988962, 3955080, 7551818 and 38 more].
- CPT1A catalyses a step that precedes the step catalysed by ACAA2 [PMID 18371312, 29425493]; ACADL, ACADM, ACADVL, HADHA; ACSL1 [PMID 44, 1531127, 1988962, 3955080, 7551818, 7977144 and 43 more]; CPT2 [PMID 1528846, 9691089, 29425493]; HADHB [PMID 7639525, 29425493].
- CPT2 catalyses a step that precedes the step catalysed by ACAA2 [PMID 1528846, 7649996, 7775433, 7923814, 9469587, 9568246 and 10 more]; ACADL [PMID 8973539, 10407780, 11356167]; ACADM [PMID 1528846, 1988962, 2565344, 3035565, 9819701, 11274214 and 2 more]; ACADVL [PMID 1528846, 1540149, 1988962, 7711730, 9510849, 11274214 and 5 more]; ACAT1 [PMID 676035, 1528846, 5725512, 17371050]; ACAT2 [PMID 44, 1528846, 1988962, 3955080, 7551818, 7977144 and 32 more]; ACSL1 [PMID 44, 1528846, 1531127, 1988962, 3955080, 7551818 and 38 more]; CPT1A [PMID 1528846, 9691089]; HADHA; HADHB [PMID 1528846, 1988962, 7639525, 7649996, 7775433, 7923814 and 12 more].
- ECHS1 catalyses a step that precedes the step catalysed by ACADL [PMID 1047780, 7775433, 7923814, 8973539, 9469587, 9568246 and 5 more]; ACADM [PMID 1047780, 2565344, 3035565, 7698750, 7923814, 8188708 and 15 more]; ACADSB [PMID 1047780, 2565344, 3035565, 7698750, 7923814, 8276399 and 12 more]; ACADS [PMID 2565344, 3035565, 7698750, 8188708, 8276399, 11580916 and 5 more]; HADHA [PMID 1121275]; HADHB [PMID 3597357, 4062874, 7558027, 7649996, 7775433, 7846063 and 20 more]; HADH [PMID 1121275, 2817332, 4452359, 6137188, 7558027, 7567999 and 27 more]; HSD17B10 [PMID 1121275, 4452359, 6137188, 7558027, 7567999, 7649996 and 26 more].
- GCDH catalyses a step that precedes the step catalysed by ACADL, ACADM, ACADS, ACADSB; ECHS1 [PMID 7558027, 9073515, 11705404].
- HADH catalyses a step that precedes the step catalysed by ACAA2 [PMID 2817332, 3597357, 4062874, 7567999, 7649996, 7775433 and 21 more]; ACAT1 [PMID 676035, 3709573, 8687463, 10231530, 17143551, 17143552 and 2 more]; ACAT2; ECHS1 [PMID 1730577, 1912723, 4452359, 6137188, 7318031, 7558027 and 27 more]; HADHA [PMID 1550553, 8687463]; HADHB [PMID 1550553, 2817332, 3597357, 4062874, 7558027, 7567999 and 27 more]; HSD17B10 [PMID 4452359, 6137188, 7567999, 7834997, 8962082, 11750882].
- HADHA catalyses a step that precedes the step catalysed by ACAA2 [PMID 1550553, 4721607, 8241273, 18371312]; ACADL [PMID 1540149, 1550553, 13295225, 19737925]; ACADM, ACADS [PMID 1550553, 3597357, 13295225]; ACADSB, ACADVL, ACAT2, CPT1A, ECHS1; ACAT1 [PMID 1550553, 3709573, 17371050, 19737925, 20167786, 34289383]; CPT2 [PMID 7711730, 19737925]; HADH [PMID 2817332, 10231530]; HSD17B10 [PMID 9553139].
- HADHB catalyses a step that precedes the step catalysed by ACAA2 [PMID 1550553, 3597357, 4062874, 4721607, 7649996, 7775433 and 17 more]; ACADL [PMID 1047780, 1540149, 1550553, 7775433, 7923814, 8973539 and 9 more]; ACADM [PMID 1047780, 1550553, 1730577, 2565344, 3035565, 3597357 and 23 more]; ACADSB [PMID 1047780, 2565344, 3035565, 7698750, 7923814, 8276399 and 10 more]; ACADS [PMID 1550553, 2565344, 3035565, 3597357, 7649996, 7698750 and 18 more]; ACADVL [PMID 9510849, 11427448, 20195903, 20490924, 21281499]; ACAT1 [PMID 676035, 1550553, 3709573, 7649996, 7775433, 7923814 and 17 more]; ACAT2 [PMID 15733928]; CPT1A; CPT2 [PMID 1528846, 1988962, 7649996, 7711730, 7775433, 7923814 and 11 more]; ECHS1 [PMID 1730577, 3597357, 4062874, 7558027, 7649996, 7775433 and 20 more]; HADH [PMID 7558027, 7567999, 7649996, 7775433, 7846063, 7923814 and 20 more]; HSD17B10 [PMID 7558027, 7567999, 7649996, 7775433, 7846063, 7923814 and 19 more].
- HSD17B10 catalyses a step that precedes the step catalysed by ACAA2 [PMID 7567999, 7649996, 7775433, 7846063, 7923814, 7946524 and 15 more]; ACAT1 [PMID 676035, 5725512, 12696021, 12872843, 15342248, 17143551 and 2 more]; ACAT2 [PMID 12696021]; ECHS1 [PMID 4452359, 6137188, 7558027, 7567999, 7649996, 7775433 and 23 more]; HADHA; HADHB [PMID 7558027, 7567999, 7649996, 7775433, 7846063, 7923814 and 20 more]; HADH [PMID 4452359, 6137188, 7567999, 7834997, 8962082, 11750882].
- Each of trans-dec-2-enoyl-CoA, trans-oct-2-enoyl-CoA is consumed under control of ECHS1 [PMID 13295248]; HADHA, HADHB.
- Coenzyme A is consumed under control of ACAA2, ACAT1, ACAT2, ACSL1, CPT1A, CPT2, HADHA, HADHB.
- acetoacetyl-CoA is consumed under control of ACAT1, ACAT2, HADHA, HADHB.
- acetyl-CoA is consumed under control of ACAA2, ACAT1, ACAT2, HADHA, HADHB.
- Each of water, (R)-3-hydroxybutanoyl-CoA is consumed under control of ECHS1, HADHA, HADHB.
- Each of hydron, NAD(+), NADH is consumed under control of HADH, HADHA, HADHB, HSD17B10.
- crotonoyl-CoA is consumed under control of ACADL, ACADM, ACADS, ACADSB, ECHS1.
- 3-oxopalmitoyl-CoA is consumed under control of ACAA2, HADH; HADHA, HADHB [PMID 1550553].
- lauroyl-CoA is consumed under control of ACAA2, ACADL, ACADM, HADHA, HADHB.
- glutaryl-CoA is consumed under control of GCDH.
- palmitoyl-CoA is consumed under control of ACADL, ACADM, ACADVL, CPT1A, CPT2.
- myristoyl-CoA is consumed under control of ACAA2, HADHA, HADHB; ACADL [PMID 1540149, 13295225].
- octanoyl-CoA is consumed under control of ACAA2, ACADL, HADHA, HADHB.
- hexadecanoic acid is consumed under control of ACSL1 [PMID 1531127, 10548543, 17379924, 17681178].
- (R)-carnitine is consumed under control of CPT1A [PMID 44, 1988962, 3955080, 7551818, 7977144, 8214594 and 30 more]; CPT2 [PMID 44, 1528846, 1988962, 3955080, 7551818, 7977144 and 31 more].
- O-palmitoyl-L-carnitine is consumed under control of CPT1A; CPT2 [PMID 1528846, 1988962, 7711730].
- Each of (S)-3-hydroxypalmitoyl-CoA, (S)-3-hydroxytetradecanoyl-CoA is consumed under control of ECHS1, HADH; HADHA, HADHB [PMID 1550553].
- hexanoyl-CoA is consumed under control of ACAA2, ACADL, ACADM, ACADS, ACADSB, HADHA, HADHB.
- 3-oxohexanoyl-CoA is consumed under control of HADHA, HADHB [PMID 1550553]; HADH, HSD17B10.
- (S)-3-hydroxylauroyl-CoA is consumed under control of ECHS1, HADHA, HADHB; HADH [PMID 8687463].
- Each of trans-tetradec-2-enoyl-CoA, (E)-hexadec-2-enoyl-CoA(4-) is consumed under control of ECHS1; HADHA, HADHB [PMID 1550553].
- Each of 3-oxolauroyl-CoA, 3-oxotetradecanoyl-CoA is consumed under control of HADHA, HADHB [PMID 1550553]; HADH.
- Each of 3-oxooctanoyl-CoA, 3-oxodecanoyl-CoA is consumed under control of ACAA2, HADH, HSD17B10; HADHA, HADHB [PMID 1550553].
- Each of (S)-3-hydroxyhexanoyl-CoA, (S)-3-hydroxydecanoyl-CoA, (S)-3-hydroxyoctanoyl-CoA is consumed under control of ECHS1, HADHA, HADHB, HSD17B10; HADH [PMID 8687463].
- decanoyl-CoA is consumed under control of ACAA2, HADHA, HADHB; ACADM [PMID 3597357, 13295225].
- trans-hex-2-enoyl-CoA is consumed under control of ECHS1 [PMID 20195903, 20490924].
- butyryl-CoA(4-) is consumed under control of ACAA2 [PMID 20195903, 20490924]; ACADL, ACAT1; ACADM, ACADSB [PMID 2565344]; ACADS [PMID 2565344, 3597357, 13295225, 20195903, 20490924].
- trans-dec-2-enoyl-CoA is used to produce (S)-3-hydroxydecanoyl-CoA [PMID 13295248].
- Coenzyme A is used to produce (R)-carnitine, acetyl-CoA, adenosine 5'-monophosphate, hexanoyl-CoA, myristoyl-CoA, octanoyl-CoA, palmitoyl-CoA.
- acetoacetyl-CoA is used to produce (R)-3-hydroxybutanoyl-CoA, acetyl-CoA.
- acetyl-CoA is used to produce 3-oxodecanoyl-CoA, 3-oxohexanoyl-CoA, 3-oxolauroyl-CoA, 3-oxooctanoyl-CoA, 3-oxopalmitoyl-CoA, 3-oxotetradecanoyl-CoA, Coenzyme A, acetoacetyl-CoA.
- water is used to produce (R)-3-hydroxybutanoyl-CoA, (S)-3-hydroxydecanoyl-CoA, (S)-3-hydroxyhexanoyl-CoA, (S)-3-hydroxyoctanoyl-CoA, (S)-3-hydroxypalmitoyl-CoA, (S)-3-hydroxytetradecanoyl-CoA.
- Each of hydron, NADH is used to produce (S)-3-hydroxydecanoyl-CoA, (S)-3-hydroxyhexanoyl-CoA, (S)-3-hydroxylauroyl-CoA, (S)-3-hydroxyoctanoyl-CoA, (S)-3-hydroxypalmitoyl-CoA, (S)-3-hydroxytetradecanoyl-CoA, NAD(+).
- (R)-3-hydroxybutanoyl-CoA is used to produce acetoacetyl-CoA, crotonoyl-CoA, water.
- crotonoyl-CoA is used to produce (R)-3-hydroxybutanoyl-CoA, butyryl-CoA(4-).
- 3-oxopalmitoyl-CoA is used to produce (S)-3-hydroxypalmitoyl-CoA, NAD(+), acetyl-CoA; myristoyl-CoA [PMID 1550553].
- lauroyl-CoA is used to produce 3-oxotetradecanoyl-CoA, Coenzyme A, trans-tetradec-2-enoyl-CoA.
- glutaryl-CoA is used to produce crotonoyl-CoA.
- palmitoyl-CoA is used to produce (E)-hexadec-2-enoyl-CoA(4-), Coenzyme A, O-palmitoyl-L-carnitine.
- myristoyl-CoA is used to produce 3-oxopalmitoyl-CoA, Coenzyme A; trans-tetradec-2-enoyl-CoA [PMID 1540149, 13295225].
- octanoyl-CoA is used to produce 3-oxodecanoyl-CoA, Coenzyme A; trans-oct-2-enoyl-CoA [PMID 3597357, 13295225].
- hexadecanoic acid is used to produce palmitoyl-CoA; adenosine 5'-monophosphate [PMID 1531127, 8584017].
- NAD(+) is used to produce 3-oxodecanoyl-CoA, 3-oxohexanoyl-CoA, 3-oxolauroyl-CoA, 3-oxooctanoyl-CoA, 3-oxopalmitoyl-CoA, 3-oxotetradecanoyl-CoA, NADH, hydron.
- (R)-carnitine is used to produce Coenzyme A; O-palmitoyl-L-carnitine [PMID 1735445, 1988962, 2355017, 6361812, 7892212].
- O-palmitoyl-L-carnitine is used to produce palmitoyl-CoA; (R)-carnitine [PMID 1528846, 1735445, 1988962, 2355017, 6361812, 7892212].
- (S)-3-hydroxypalmitoyl-CoA is used to produce (E)-hexadec-2-enoyl-CoA(4-), NADH, hydron, water; 3-oxopalmitoyl-CoA [PMID 1550553].
- (S)-3-hydroxytetradecanoyl-CoA is used to produce NADH, hydron, trans-tetradec-2-enoyl-CoA, water; 3-oxotetradecanoyl-CoA [PMID 1550553, 1651711, 7150615, 8188243, 8687463, 9553139 and 2 more].
- trans-oct-2-enoyl-CoA is used to produce (S)-3-hydroxyoctanoyl-CoA [PMID 8012501, 8188243, 13295248].
- hexanoyl-CoA is used to produce 3-oxooctanoyl-CoA, Coenzyme A; trans-hex-2-enoyl-CoA [PMID 1774065, 3597357, 6240978, 7876265, 12654921, 17603022].
- 3-oxohexanoyl-CoA is used to produce (S)-3-hydroxyhexanoyl-CoA, NAD(+).
- (S)-3-hydroxylauroyl-CoA is used to produce NADH, hydron, trans-tetradec-2-enoyl-CoA; 3-oxolauroyl-CoA [PMID 1550553, 1651711, 7150615, 8188243, 8687463, 9553139 and 2 more].
- trans-tetradec-2-enoyl-CoA is used to produce (S)-3-hydroxytetradecanoyl-CoA [PMID 1550553].
- 3-oxolauroyl-CoA is used to produce NAD(+); (S)-3-hydroxylauroyl-CoA [PMID 1550553, 1651711, 7150615, 8188243, 8687463, 9553139 and 2 more].
- 3-oxooctanoyl-CoA is used to produce (S)-3-hydroxyoctanoyl-CoA, NAD(+), acetyl-CoA; hexanoyl-CoA [PMID 1121274, 1679347, 3194209, 6378901, 8241273].
- (S)-3-hydroxyhexanoyl-CoA is used to produce NADH, hydron, trans-hex-2-enoyl-CoA, water; 3-oxohexanoyl-CoA [PMID 1550553, 1651711, 7150615, 8188243, 8687463, 9553139 and 2 more].
- (S)-3-hydroxydecanoyl-CoA is used to produce NADH, hydron, trans-dec-2-enoyl-CoA, water; 3-oxodecanoyl-CoA [PMID 1550553, 1651711, 7150615, 8188243, 8687463, 9553139 and 2 more].
- decanoyl-CoA is used to produce trans-dec-2-enoyl-CoA [PMID 3597357, 13295225]; 3-oxolauroyl-CoA, Coenzyme A.
- 3-oxodecanoyl-CoA is used to produce NAD(+), acetyl-CoA; octanoyl-CoA [PMID 1550553]; (S)-3-hydroxydecanoyl-CoA [PMID 1550553, 1651711, 7150615, 8188243, 8687463, 9553139 and 2 more].
- (S)-3-hydroxyoctanoyl-CoA is used to produce NADH, hydron, trans-oct-2-enoyl-CoA, water; 3-oxooctanoyl-CoA [PMID 1550553, 1651711, 7150615, 8188243, 8687463, 9553139 and 2 more].
- trans-hex-2-enoyl-CoA is used to produce (S)-3-hydroxyhexanoyl-CoA [PMID 8012501, 8188243].
- 3-oxotetradecanoyl-CoA is used to produce (S)-3-hydroxytetradecanoyl-CoA, NAD(+).
- butyryl-CoA(4-) is used to produce 3-oxohexanoyl-CoA, Coenzyme A, crotonoyl-CoA.
- (E)-hexadec-2-enoyl-CoA(4-) is used to produce (S)-3-hydroxypalmitoyl-CoA [PMID 1550553, 8012501, 8188243].
- ACAA2 controls production of 3-oxodecanoyl-CoA, 3-oxohexanoyl-CoA, 3-oxolauroyl-CoA, 3-oxooctanoyl-CoA, 3-oxopalmitoyl-CoA, 3-oxotetradecanoyl-CoA, Coenzyme A, acetyl-CoA, hexanoyl-CoA, myristoyl-CoA, octanoyl-CoA.
- ACADL controls production of (E)-hexadec-2-enoyl-CoA(4-), butyryl-CoA(4-), crotonoyl-CoA, trans-hex-2-enoyl-CoA, trans-oct-2-enoyl-CoA; trans-tetradec-2-enoyl-CoA [PMID 1540149, 13295225].
- ACADM controls production of trans-dec-2-enoyl-CoA [PMID 3597357, 13295225]; (E)-hexadec-2-enoyl-CoA(4-), crotonoyl-CoA, trans-hex-2-enoyl-CoA, trans-tetradec-2-enoyl-CoA; butyryl-CoA(4-) [PMID 20195903, 20490924].
- Each of ACADS, ACADSB controls production of butyryl-CoA(4-), crotonoyl-CoA, trans-hex-2-enoyl-CoA.
- ACADVL controls production of (E)-hexadec-2-enoyl-CoA(4-) [PMID 1540149, 13295225].
- ACAT1 controls production of 3-oxohexanoyl-CoA, Coenzyme A, acetoacetyl-CoA, acetyl-CoA.
- ACAT2 controls production of Coenzyme A, acetoacetyl-CoA, acetyl-CoA.
- ACSL1 controls production of palmitoyl-CoA; adenosine 5'-monophosphate [PMID 1531127, 9784915, 10479480, 10675551, 11060359, 11356164 and 2 more].
- CPT1A controls production of Coenzyme A, palmitoyl-CoA; (R)-carnitine [PMID 44, 3955080, 7551818, 7977144, 8214594, 8491807 and 29 more]; O-palmitoyl-L-carnitine [PMID 1988962, 9344464, 9691089, 11356169, 11790793, 14517221 and 2 more].
- CPT2 controls production of Coenzyme A, palmitoyl-CoA; (R)-carnitine [PMID 44, 1528846, 1988962, 3955080, 7551818, 7977144 and 31 more]; O-palmitoyl-L-carnitine [PMID 1528846, 1988962].
- ECHS1 controls production of (E)-hexadec-2-enoyl-CoA(4-), (R)-3-hydroxybutanoyl-CoA, (S)-3-hydroxypalmitoyl-CoA, (S)-3-hydroxytetradecanoyl-CoA, crotonoyl-CoA, trans-dec-2-enoyl-CoA, trans-hex-2-enoyl-CoA, trans-oct-2-enoyl-CoA, trans-tetradec-2-enoyl-CoA, water; (S)-3-hydroxyhexanoyl-CoA, (S)-3-hydroxyoctanoyl-CoA [PMID 13295248]; (S)-3-hydroxydecanoyl-CoA [PMID 1730577, 1912723, 7318031, 13295248].
- GCDH controls production of crotonoyl-CoA.
- HADH controls production of (S)-3-hydroxydecanoyl-CoA, (S)-3-hydroxyhexanoyl-CoA, (S)-3-hydroxylauroyl-CoA, (S)-3-hydroxyoctanoyl-CoA, (S)-3-hydroxypalmitoyl-CoA, (S)-3-hydroxytetradecanoyl-CoA, 3-oxopalmitoyl-CoA, 3-oxotetradecanoyl-CoA, NAD(+), NADH, hydron; 3-oxodecanoyl-CoA, 3-oxohexanoyl-CoA, 3-oxolauroyl-CoA, 3-oxooctanoyl-CoA [PMID 8687463].
- Each of HADHA, HADHB controls production of (E)-hexadec-2-enoyl-CoA(4-), (R)-3-hydroxybutanoyl-CoA, (S)-3-hydroxydecanoyl-CoA, (S)-3-hydroxyhexanoyl-CoA, (S)-3-hydroxylauroyl-CoA, (S)-3-hydroxyoctanoyl-CoA, 3-oxodecanoyl-CoA, 3-oxohexanoyl-CoA, 3-oxolauroyl-CoA, 3-oxooctanoyl-CoA, Coenzyme A, NAD(+), NADH, acetoacetyl-CoA, acetyl-CoA, hexanoyl-CoA, hydron, trans-dec-2-enoyl-CoA, trans-oct-2-enoyl-CoA, trans-tetradec-2-enoyl-CoA, water; (S)-3-hydroxypalmitoyl-CoA, (S)-3-hydroxytetradecanoyl-CoA, 3-oxopalmitoyl-CoA, 3-oxotetradecanoyl-CoA, myristoyl-CoA, octanoyl-CoA [PMID 1550553].
- HSD17B10 controls production of (S)-3-hydroxydecanoyl-CoA, (S)-3-hydroxyhexanoyl-CoA, (S)-3-hydroxyoctanoyl-CoA, 3-oxodecanoyl-CoA, 3-oxohexanoyl-CoA, 3-oxooctanoyl-CoA, NAD(+), NADH, hydron.
- trans-dec-2-enoyl-CoA reacts with water.
- Coenzyme A reacts with 3-oxodecanoyl-CoA, 3-oxooctanoyl-CoA, 3-oxopalmitoyl-CoA, O-palmitoyl-L-carnitine, acetoacetyl-CoA, hexadecanoic acid.
- acetyl-CoA reacts with butyryl-CoA(4-), decanoyl-CoA, hexanoyl-CoA, lauroyl-CoA, myristoyl-CoA, octanoyl-CoA.
- water reacts with (E)-hexadec-2-enoyl-CoA(4-), crotonoyl-CoA, trans-hex-2-enoyl-CoA, trans-oct-2-enoyl-CoA, trans-tetradec-2-enoyl-CoA.
- hydron reacts with 3-oxodecanoyl-CoA, 3-oxohexanoyl-CoA, 3-oxolauroyl-CoA, 3-oxooctanoyl-CoA, 3-oxopalmitoyl-CoA, 3-oxotetradecanoyl-CoA, NADH.
- 3-oxopalmitoyl-CoA reacts with NADH.
- palmitoyl-CoA reacts with (R)-carnitine.
- NAD(+) reacts with (S)-3-hydroxydecanoyl-CoA, (S)-3-hydroxyhexanoyl-CoA, (S)-3-hydroxylauroyl-CoA, (S)-3-hydroxyoctanoyl-CoA, (S)-3-hydroxypalmitoyl-CoA, (S)-3-hydroxytetradecanoyl-CoA.
- NADH reacts with 3-oxodecanoyl-CoA, 3-oxohexanoyl-CoA, 3-oxolauroyl-CoA, 3-oxooctanoyl-CoA, 3-oxotetradecanoyl-CoA.
- Each of ACADL, ACADM, ACADS, ACADSB, ACADVL controls transport of the chemical flavoprotein.
- Found in complexes with one another: HADHA, HADHB [PMID 8163672, 14681455, 29915090].